Ketone Body Metabolism
Source: PathBank, through Pathway Commons. Organism: Homo sapiens.
Genes (6): ACAT1, ACAT2, BDH1, HMGCL, HMGCS2, OXCT1
Small molecules (10): (3S)-3-hydroxy-3-methylglutaryl-CoA; (R)-3-hydroxybutyric acid; Coenzyme A; acetoacetic acid; acetoacetyl-CoA; acetone; acetyl-CoA; succinic acid; succinyl-CoA; water
Pathway Commons derived these pairs by rule from the database's reactions. Any PMIDs belong to those reactions, and may not test the pair.

Binary relations derived from the pathway's reactions:
- ACAT1 catalyses a step that precedes the step catalysed by ACAT2 [PMID 5725512, 15733928, 17371050]; HMGCS2 [PMID 676035, 3709573, 5725512, 7893153, 11479731, 17371050]; OXCT1 [PMID 10964512, 11756565].
- ACAT2 catalyses a step that precedes the step catalysed by ACAT1 [PMID 5725512, 15733928, 17371050]; HMGCS2 [PMID 1358203, 7893153, 15733928]; OXCT1.
- BDH1 catalyses a step that precedes the step catalysed by OXCT1 [PMID 1639787, 6016620, 8751852, 11756565].
- HMGCL catalyses a step that precedes the step catalysed by ACAT1 [PMID 676035, 8027038, 8440722, 11129331, 17371050, 20167786 and 1 more]; ACAT2 [PMID 8027038, 11108725, 11111079, 15733928]; BDH1 [PMID 1639787, 8027038]; HMGCS2 [PMID 7893153, 8027038, 8440722, 11129331, 11479731]; OXCT1 [PMID 6016620, 8027038, 8440722, 8751852, 10964512, 11129331 and 1 more].
- HMGCS2 catalyses a step that precedes the step catalysed by ACAT1 [PMID 676035, 3709573, 5725512, 7893153, 11479731, 17371050]; ACAT2 [PMID 1358203, 7893153, 15733928]; HMGCL [PMID 7893153, 8027038, 8440722, 11129331, 11479731].
- OXCT1 catalyses a step that precedes the step catalysed by ACAT1 [PMID 3709573, 6016620, 8751852, 10964512, 11756565, 17371050]; ACAT2 [PMID 6016620, 15733928]; BDH1; HMGCS2 [PMID 6016620, 7893153, 8751852, 10964512, 11479731, 11756565].
- Coenzyme A is consumed under control of ACAT1, ACAT2.
- acetoacetic acid is consumed under control of BDH1; OXCT1 [PMID 8751852, 11756565].
- acetoacetyl-CoA is consumed under control of ACAT1, ACAT2, HMGCS2, OXCT1.
- acetyl-CoA is consumed under control of ACAT1, ACAT2, HMGCS2.
- water is consumed under control of HMGCS2.
- Each of succinyl-CoA, succinic acid is consumed under control of OXCT1.
- (3S)-3-hydroxy-3-methylglutaryl-CoA is consumed under control of HMGCL [PMID 8440722, 11111079, 11129331].
- (R)-3-hydroxybutyric acid is consumed under control of BDH1 [PMID 1639787].
- Coenzyme A is used to produce acetyl-CoA.
- acetoacetic acid is used to produce acetoacetyl-CoA, acetone, succinic acid; (R)-3-hydroxybutyric acid [PMID 1639787].
- acetoacetyl-CoA is used to produce (3S)-3-hydroxy-3-methylglutaryl-CoA, Coenzyme A, acetoacetic acid, acetyl-CoA, succinyl-CoA.
- acetyl-CoA is used to produce (3S)-3-hydroxy-3-methylglutaryl-CoA, Coenzyme A, acetoacetyl-CoA.
- water is used to produce (3S)-3-hydroxy-3-methylglutaryl-CoA, Coenzyme A.
- succinyl-CoA is used to produce acetoacetyl-CoA, succinic acid.
- (3S)-3-hydroxy-3-methylglutaryl-CoA is used to produce acetoacetic acid [PMID 8440722]; acetyl-CoA.
- succinic acid is used to produce acetoacetic acid, succinyl-CoA.
- (R)-3-hydroxybutyric acid is used to produce acetoacetic acid [PMID 1639787].
- Each of ACAT1, ACAT2 controls production of Coenzyme A, acetoacetyl-CoA, acetyl-CoA.
- BDH1 controls production of acetoacetic acid [PMID 1639787]; (R)-3-hydroxybutyric acid.
- HMGCL controls production of acetoacetic acid [PMID 8440722]; acetyl-CoA.
- HMGCS2 controls production of Coenzyme A; (3S)-3-hydroxy-3-methylglutaryl-CoA [PMID 1358203, 7893153, 11479731].
- OXCT1 controls production of acetoacetic acid, acetoacetyl-CoA, succinic acid, succinyl-CoA.
- Coenzyme A reacts with acetoacetyl-CoA.
- acetoacetic acid reacts with succinyl-CoA.
- acetoacetyl-CoA reacts with acetyl-CoA, succinic acid, water.
- acetyl-CoA reacts with water.